# mercuric ion transport protein
KEGG ortholog K08363
Symbol: merT

Functional classification:
* KEGG Orthology (KO) > Brite Hierarchies > Protein families: signaling and cellular processes > Transporters
* Transporters > Other transporters > Pores ion channels

Cross-references:
* TC: 1.A.72.1

References:
* Hamlett NV et al. Roles of the Tn21 merT, merP, and merC gene products in mercury resistance and mercury binding. J Bacteriol 174:6377-85 (1992) PMID:1328156
* Barkay T et al. Bacterial mercury resistance from atoms to ecosystems. FEMS Microbiol Rev 27:355-84 (2003) doi:10.1016/S0168-6445(03)00046-9
* Liebert CA et al. Transposon Tn21, flagship of the floating genome. Microbiol Mol Biol Rev 63:507-22 (1999)
